(Man)3(Ser/Thr)1 (cpd21706) in ModelSEED biochemistry

KEGG G10842

Formed in:
- GDP-mannose + (Man)2(Ser/Thr)1 <=> GDP + (Man)3(Ser/Thr)1 (rxn39942)
Consumed in:
- GDP-mannose + (Man)3(Ser/Thr)1 <=> GDP + (Man)4(Ser/Thr)1 (rxn39943)